Regulated entity: KHDC3L
Type: protein
Organism: Homo sapiens
Identifier: Q587J8
Protein name: KH domain-containing protein 3

Curated causal relations that act on it:
1. ATM (Serine-protein kinase ATM) up-regulates the activity of KHDC3L by phosphorylation at Thr156 (VEVREAGtQRSVEVQ), Thr145 (IEVREAGtQRSVEVR).
  Evidence (PMID 31609975; Homo sapiens, embryonic stem cell): Notably, we identified two critical residues, Thr145 and Thr156, whose phosphorylation by Ataxia-telangiectasia mutated (ATM) is essential for KHDC3L's functions.